Sox5: innate immunity interactions
Curated in InnateDB. Organism: Mus musculus.

- Nfkbib physically interacts with Sox5 (physical interaction). electrophoretic mobility supershift assay, PMID 12475944
- Sox5 interacts with Catsper1 (physical association; Catsper1 dna). chromatin immunoprecipitation assay, testis, PMID 25101494